# Juvenile Myoclonic Epilepsy
Organism: Homo sapiens
Source: DisGeNet, disease

Members (7):
- CACNB4, CLCN2, EFHC1, GABRA1, GABRD, JRK, KCNQ3